Ortholog: Autographiviridae nucleotidyltransferase
KEGG ortholog K27735

Functional classification:
- KEGG Orthology (KO) > Not Included in Pathway or Brite > Unclassified: genetic information processing > Viral proteins
